Pathway figure: RAS signaling pathway involves small GTPase switch proteins, NRAS, and KRAS
Paper: MicroRNA Signatures: Illuminating Minimal Residual Disease Monitoring in Juvenile Myelomonocytic Leukemia - A Review. Bhavyadharshini Arun, et al. J Hematol. 2025 Apr;14(2). PMC12056752, F1
Automatic matches of the figure's words to Homo sapiens gene names (unchecked): CBL, GRB2, GAB2, KRAS, NF1

Caption: The RAS signaling pathway involves small GTPase switch proteins, NRAS, and KRAS. These proteins act downstream of receptor and non-receptor tyrosine kinases (RTKs and TKs). RAS activation status is regulated through phosphorylation and dephosphorylation changes. Guanine nucleotide-exchange factors (GEFs) and GTPase activating proteins (GAPs) play opposing roles in this regulation. Upon RTK or TK stimulation, adaptor proteins (such as GAB2, GRB2, and SHP2) recruit GEFs, leading to RAS-GDP phosphorylation and activation of RAS-GTP. Active RAS then triggers a signaling cascade, sequentially activating RAF, MEK, and ERK proteins. These downstream signals ultimately control cell functions like proliferation, survival, and differentiation. GAPs (e.g., NF1) inactivate the RAS pathway by promoting RAS-GTP dephosphorylation to an inactive RAS-GDP form. Additionally, the ubiquitin ligase CBL negatively regulates the RAS pathway by targeting active RTKs for proteasomal degradation
